mitogen-activated protein kinase 8
Class: enzyme
Family: JNK subfamily
Genes: human MAPK8; mouse Mapk8; rat Mapk8

Ligands:
- BOS172722 (inhibitor, inhibition; pIC50 7.0; human; PMID 30199249)
- GNE-3511 (inhibitor, inhibition; pIC50 6.9; human; PMID 25341110)
- JNK inhibitor 9l (inhibitor, inhibition, selective; pIC50 7.0; human; PMID 19947601)
- JNK inhibitor VIII (inhibitor, inhibition; pKi 8.7; human; PMID 16759099)
- JNK-IN-8 (inhibitor, inhibition, family selective; pIC50 8.3; human; PMID 22284361)
- SP600125 (inhibitor, inhibition; pIC50 7.4; human; PMID 11717429)
- SU-3327 (inhibitor, inhibition; pIC50 6.2; human; PMID 19271755)
- YL5084 (inhibitor, inhibition; pIC50 5.7; human; PMID 36826833)
- compound 11 [PMID: 26431428] (inhibitor, inhibition; pIC50 6.0; human; PMID 26431428)
- compound 20 [PMID: 30998356] (inhibitor, inhibition; pIC50 7.5; human; PMID 30998356)
- compound 25c [PMID: 36649216] (inhibitor, inhibition; pIC50 5.0; human; PMID 36649216)
- compound 35 [PMID: 23916259] (inhibitor, inhibition; pIC50 7.0; human; PMID 23916259)
- pamapimod (inhibitor, inhibition; pKd 6.7; human; PMID 21375264)
- tanzisertib (inhibitor, inhibition; pIC50 7.2; human; PMID 22244937)